Pathway figure: Activation of Hedgehog signaling pathway in mouse uterus in estrus versus proestrus
Paper: Changes in Mouse Uterine Transcriptome in Estrus and Proestrus. Kerri Stanley Yip, et al. Biol Reprod. 2013 Jul;89(1):13-13. PMC4076348, F5

Caption: Activation of Hedgehog signaling pathway in mouse uterus in estrus versus proestrus. Upregulated genes are marked by red stars.
